MNXR169850: alcohol sulfotransferase

Reaction: adenosine 3',5'-bisphosphate + (24S)-hydroxycholesterol 3,24-disulfate + H(+) = 3'-phosphoadenylyl sulfate + (24S)-hydroxycholesterol 24-sulfate
Mass and charge balanced.
Compounds:
- adenosine 3',5'-bisphosphate (MNXM1103458; chebi:58343), C10H11N5O10P2, charge -4, SMILES NC1=NC=NC2=C1N=CN2[C@@H]1O[C@H](COP(=O)([O-])[O-])[C@@H](OP(=O)([O-])[O-])[C@H]1O
- (24S)-hydroxycholesterol 3,24-disulfate (MNXM163024; chebi:136568), C27H44O8S2, charge -2, SMILES CC(C)[C@H](CC[C@@H](C)[C@H]1CC[C@H]2[C@@H]3CC=C4C[C@@H](OS(=O)(=O)[O-])CC[C@]4(C)[C@H]3CC[C@]12C)OS(=O)(=O)[O-]
- H(+) (MNXM1; mnx:PROTON), H, charge 1, SMILES [H+]
- 3'-phosphoadenylyl sulfate (MNXM1104555; chebi:58339), C10H11N5O13P2S, charge -4, SMILES NC1=NC=NC2=C1N=CN2[C@@H]1O[C@H](COP(=O)([O-])OS(=O)(=O)[O-])[C@@H](OP(=O)([O-])[O-])[C@H]1O
- (24S)-hydroxycholesterol 24-sulfate (MNXM162599; chebi:136566), C27H45O5S, charge -1, SMILES CC(C)[C@H](CC[C@@H](C)[C@H]1CC[C@H]2[C@@H]3CC=C4C[C@@H](O)CC[C@]4(C)[C@H]3CC[C@]12C)OS(=O)(=O)[O-]
EC numbers: 2.8.2.2 (alcohol sulfotransferase)

The same reaction in each source database:
- Rhea 52352: (24S)-hydroxycholesterol 24-sulfate + 3'-phosphoadenylyl sulfate = (24S)-hydroxycholesterol 3,24-disulfate + adenosine 3',5'-bisphosphate + H(+)
- SABIO-RK 15403: 3'-Phosphoadenylyl sulfate + (24S)-Hydroxycholesterol 24-sulfate = H+ + Adenosine 3',5'-bisphosphate + (24S)-Hydroxycholesterol 3,24-disulfate
